Sulfadoxine Predicted Metabolism Pathway (PW176404)

Organism: Homo sapiens
Category: Metabolic

Description:
Metabolites of Sulfadoxine are predicted with biotransformer.

Proteins:
Cytochrome P450 3A4 (CYP3A4, P08684)

Compounds and other labels in the diagram:
Liver; Sulfadoxine

References:
PMID 35536252